EC 1.2.3.3: pyruvate oxidase (BRENDA) (part 2 of 2)

Subunits:
- decamer (and pentamer, 10 * 68000, SDS-PAGE); Lactobacillus delbrueckii [Cornacchione 2020]
- homotetramer (crystallography); Aerococcus viridans [Juan 2007]
- homotetramer (x-ray crystallography); Lactiplantibacillus plantarum [Tittmann 2009]
- pentamer (and decamer, 5 * 68000, SDS-PAGE); Lactobacillus delbrueckii [Cornacchione 2020]
- tetramer; Lactiplantibacillus plantarum [Schroeder-Tittmann 2013]
- tetramer (4 * 68000, SDS-PAGE); Lactiplantibacillus plantarum [Sedewitz 1984b]
- tetramer (composed of four identical subunits, each subunit binds one FAD and one thiamine diphosphate-Mg2+, analysis from X-ray diffraction data); Lactiplantibacillus plantarum [Muller 1994]

Molecular weight:
- 262000 Da (gel filtration); Lactiplantibacillus plantarum [Sedewitz 1984b]
- 345000 Da (and 694000, gel filtration); Lactobacillus delbrueckii [Cornacchione 2020]
- 63700 Da (SDS-PAGE and deduced from sequence); Staphylococcus aureus [Patton 2005]
- 68000 Da (4 * 68000, SDS-PAGE); Lactiplantibacillus plantarum [Sedewitz 1984b]
- 694000 Da (and 345000, gel filtration); Lactobacillus delbrueckii [Cornacchione 2020]

pH optimum:
- 5.5; Lactobacillus delbrueckii [Cornacchione 2020]
- 6; Escherichia coli [Tomar 2003]
- 7; Aerococcus viridans, Aerococcus sp. [Kwan 2005, Akyilmaz 2008]

pH range:
- 6.5 (50% of the activity at pH 6.0); Escherichia coli [Tomar 2003]

Temperature optimum:
- 25 °C (a temperature of 25°C gives the highest sensitivity, the enzyme loses activity above 25°C); Aerococcus viridans [Gilbert 2009]
- 35 °C; Aerococcus sp. [Akyilmaz 2008]
- 38 °C; Lactiplantibacillus plantarum [Sedewitz 1984b]
- 42 °C; Escherichia coli [Tomar 2003]

pH stability:
- 4.5-9 (10% activity remaining at pH 4.5 and 9.0); Aerococcus viridans [Kwan 2005]
- 5.6-5.8 (highest stability at 4°C and highest remaining activity of 67%); Lactiplantibacillus plantarum [Sedewitz 1984b]

Thermal stability:
- 30 °C (unstable above); Lactiplantibacillus plantarum [Sedewitz 1984b]

Stability:
- substrate pyruvate can significantly stabilize the enzyme against pressure; Escherichia coli [Chang 2004]

Storage:
- 4°C, pH 5.7, several weeks; Lactiplantibacillus plantarum [Sedewitz 1984b]

Crystal structure:
- by the hanging-drop vapour-diffusion method. POX complexed with FAD, with FAD and thiamine diphosphate, and with FAD and the 2-acetyl-thiamine diphosphate intermediate at 1.6, 1.8 and 1.9 A resolution, respectively. Each subunit of the homotetrameric POX enzyme consists of three domains. FAD is bound within one subunit in the elongated conformation and with the flavin moiety being planar in the oxidized form, while thiamine diphosphate is bound in a conserved V-conformation at the subunit-subunit interface. The structures reveal flexible regions in the active-site tunnel which may undergo conformational changes to allow the entrance of the substrates and the exit of the reaction products. Lys478, the side chain of which may be bent or extended depending on the stage of catalysis; Aerococcus viridans [Juan 2007]
- in complex with the thiamin diphosphate carbanion-enamine and two-electron reduced FAD, hanging drop vapor diffusion method; Lactiplantibacillus plantarum [Meyer 2012]
- mutant V265A; Lactiplantibacillus plantarum [Wille 2003]
- the full-length form and a proteolytically activated C-terminal truncation variant which lacks the last 23 amino acids, by the hanging-drop vapour-diffusion method using either protamine sulfate (fulllength POX) or 2-methyl-2,4-pentanediol (DELTA23 POX) as precipitants. To 2.9 A resolution. Fulllength POX crystallizes in the tetragonal space group P43212 with two monomers per asymmetric unit, the crystals of DELTA23 POX belong to the orthorhombic space group P212121 and contain 12 monomers per asymmetric unit; Escherichia coli [Weidner 2008]
- triple mutant at 2.1 A resolution; Lactiplantibacillus plantarum [Muller 1993]
- V265A mutant; Lactiplantibacillus plantarum [Wille 2005]
- wild-type at 2.5 A resolution, triple mutant at 2.1 A resolution, hanging drop vapour diffusion technique; Lactiplantibacillus plantarum [Muller 1994]

Cloning:
- expressed in Escherichia coli DH1; Aerococcus viridans [Juan 2007]
- expressed in the chloroplast of Chlamydomonas reinhardtii; Escherichia coli [Xu 2011]
- expression in Escherichia coli; Lactiplantibacillus plantarum, Aerococcus viridans [Muller 1994, Lu 2019]
- expression in Escherichia coli BL21; Staphylococcus aureus [Patton 2005]
- expression in Escherichia coli DH10B; Aerococcus viridans [Kwan 2005]
- into the expression vector pSML104 to generate a N-terminus His-tagged fusion expression plasmid pSMLPyODp and expressed in Escherichia coli DH5alpha; Aerococcus viridans [Zhao 2008]
- overexpressed in Escherichia coli strain ZK126 carrying the plasmid pYYC102 which encodes the poxB gene; Escherichia coli [Weidner 2008]

Purification:
- by anion-exchange chromatography, more than 95% pure; Escherichia coli [Weidner 2008]
- by gel filtration; Aerococcus viridans [Juan 2007]
- ion exchange column chromatography, immobilization on aminoalkylated controlled pore glass by crosslinking with glutaraldehyde; Pediococcus sp. [Ikebukuro 1996]
- to homogeneity, ultracentrifugation and chromatography techniques; Lactiplantibacillus plantarum [Sedewitz 1984b]

Application:
- aerobiosis makes the concerted action of lactate oxidase and pyruvate oxidase possible, enabling cells of Streptococcus pneumoniae to gain more ATP from glucose than under anaerobiosis; Streptococcus pneumoniae [Taniai 2008]
- development of a biosensor based on POX enzyme for the investigation of the effect of thiamine (vitamin B1) molecule on the activity of the enzyme; Aerococcus sp. [Akyilmaz 2008]
- optimization of the medium for PyOD production by recombinant Escherichia coli using shake flask method; Aerococcus viridans [Zhao 2008]
- pyruvate oxidase is not only a stationary-phase enzyme. Removal of the poxB gene affects the central metabolism at the enzyme level; Escherichia coli [Li 2007]
- analysis (biosensor for inorganic phosphate); Aerococcus viridans [Kwan 2005]
- analysis (construction of an amperometric biosensor using nanoparticles of pyruvate oxidase, immobilized covalently onto pencil graphite electrode. The biosensor shows ideal working within 5 s under defined conditions of pH 6.0 and 30°C at an applied voltage of -0.1 V. Under standard assay conditions, a linear response is obtained between pyruvate concentration from 0.001 to 6000 microM and current. Lower detection limit is 0.58 microM, the biosensor can be used for over 210 days for the measurement of pyruvate in blood sera); Aerococcus sp. [Malik 2020]
- analysis (rapid detection of phosphate using immobilized pyruvate oxidase); Pediococcus sp. [Ikebukuro 1996]
- analysis (use of nanoparticles of commercially available pyruvate oxidase covalently immobilized onto gold electrode as amperometric pyruvate biosensor for detection of pyruvate in serum. The biosensor shows optimum response within 7.5 s, at a potential of 0.28 V, pH 5.5 and 35°C and a lower detection limit of 0.67 microM. The analytical recovery of added pyruvate in sera is 99.0% and 99.5% within and between batches. The biosensor can be utilized for detection of total pyruvate level in sera of apparently healthy individuals and patients suffering from cardiogenic stress); Aerococcus sp. [Malik 2019]
- medicine (Lactobacillus delbrueckii commercia l yogurt strains STYM1 and GVKM1 inhibit Pseudomonas gingivalis growth in vitro, while raw milk isolates SYB7 and SYB13 have little impaxct. Purified, catalytically active, recombinant pyruvate oxidase is sufficient to inhibit P. gingivalis growth in vitro without the addition of cofactors); Lactobacillus delbrueckii [Cornacchione 2019]
- synthesis (POD expression in Escherichia coli is achieved by coexpression of chaperone SecB under three promoters (T7, lac, bla). The weakest promoter, bla, when compared with T7 and lac promoters, provides the optimum extracellular POD activity among these three. After optimization of cultivation conditions, the extracellular POD yield increases to 795.7 U/l. By using glycine to disrupt recombinant Escherichia coli cell wall and Cu2+ ions as POD stabilizer, the final extracellular POD yield reaches 2926.3 U/l); Aerococcus viridans [Lu 2019]
- synthesis (constitutive overproduction of enzyme, acetate becomes the only fermentation end product); Lactiplantibacillus plantarum [Lorquet 2004]
- synthesis (effect of acettae pathway mutations on production of pyruvate, pH value of 7.0 and 32°C favor greatest pyruvate generation); Escherichia coli [Tomar 2003]
- synthesis (high-level expression of enzyme is achieved in recombinant Escherichia coli by optimizing the expression system and induction conditions. Optimization leads to the highest pyruvate oxidase yield (4106.9 U/l) under conditions of 25°C, 0.5 mM IPTG, 0.5 OD600, after 24 h of induction); Aerococcus viridans [Lu 2018]
- synthesis (pH stress during recombinant Escherichia coli cultivation leads to great losses of enzyme. Residual POD activity (3.1%) is increased to 43.3, 88.0 and 61.5% by maintaining the pH at 5.0, 6.0 and 7.0 respectively during the induction phase, which decreases inclusion body formation and increases production of soluble POD. Glycerol addition increases the cell density and volumetric POD activity to 21243.3 U/l at pH 6.0 after 64 h induction); Aerococcus viridans [Zhang 2019]
- synthesis (production of enzyme in recombinant Escherichia coli constitutively expressing paruvate oxidase. A high-cell density fed-batch cultivation with gradient temperature decrease strategy is achieved, under which the biomass (OD600) of recombinant E. coli can reach to 71 and the highest PyOD activity in broth can reach to 3307 U/l in 26 h fermentation); Aerococcus viridans [Liang 2018]

Names used:
- acetyl phosphate-producing pyruvate oxidase; Lactiplantibacillus plantarum [Tittmann 2009]
- phosphate-dependent pyruvate oxidase; Lactiplantibacillus plantarum [Tittmann 2009]
- POD; Aerococcus viridans [Zhang 2019, Lu 2019]
- POX; Lactiplantibacillus plantarum, Aerococcus viridans, Escherichia coli, Aerococcus sp., Streptococcus cristatus, Lactobacillus delbrueckii [Muller 1993, Muller 1994, Tittmann 2005, Wille 2005, Juan 2007, Weidner 2008, Akyilmaz 2008, Tittmann 2009, Liu 2012, Schroeder-Tittmann 2013, Xu 2011, Meyer 2012, Cornacchione 2020]
- POX-2; Aerococcus sp. [Zhu 2010]
- poxB; Lactiplantibacillus plantarum, Escherichia coli [Lorquet 2004, Goffin 2006, Dittrich 2005, Li 2007]
- PoxF; Lactiplantibacillus plantarum [Goffin 2006]
- PyOD; Aerococcus viridans [Kwan 2005, Zhao 2008, Gilbert 2009, Liang 2018]
- PyrOx; Aerococcus sp. [Chan 2017]
- pyruvate oxidase; Lactiplantibacillus plantarum, Aerococcus viridans, Escherichia coli, Lactococcus lactis, Streptococcus pyogenes, Aerococcus sp. [Lorquet 2004, Goffin 2006, Kwan 2005, Tittmann 2005, Wille 2005, Dittrich 2005, Schreiner 2005, Akyilmaz 2008]
- pyruvate:oxygen-2-oxidoreductase (phosphorylating); Aerococcus sp. [Akyilmaz 2008]
- SpxB; Streptococcus pneumoniae, Streptococcus sanguinis, Streptococcus oralis, Streptococcus gordonii, Streptococcus parasanguinis, Streptococcus infantis, Streptococcus mitis [Benisty 2010, Chen 2011, Bryant 2016, Li 2016, Sumioka 2017, Zhu 2014, Echlin 2016]
- SpxB protein; Streptococcus pneumoniae [Taniai 2008]

References:
[Muller 1993] Muller, Y.A.; Lindqvist, Y.; Furey, W.; Schulz, G.E.; Jordan, F.; Schneider, G. A thiamin diphosphate binding fold revealed by comparison of the crystal structures of transketolase, pyruvate oxidase and pyruvate decarboxylase (1993), Structure, 1, 95-103.
[Ikebukuro 1996] Ikebukuro, K.; Wakamura, H.; Karube, I. Phosphate sensing system using pyruvate oxidase and chemiluminescence detection (1996), Biosens. Bioelectron., 11, 959-965.
[Muller 1994] Muller, Y.A.; Schumacher, G.; Rudolph, R.; Schulz, G.E. The refined structures of a stabilized mutant and of wild-type pyruvate oxidase from Lactobacillus plantarum (1994), J. Mol. Biol., 237, 315-335.
[Sedewitz 1984b] Sedewitz, B.; Schleifer, K.H.; Götz, F. Purification and biochemical characterization of pyruvate oxidase from Lactobacillus plantarum (1984), J. Bacteriol., 160, 273-278.
[Tomar 2003] Tomar, A.; Eiteman, M.A.; Altman, E. The effect of acetate pathway mutations on the production of pyruvate in Escherichia coli (2003), Appl. Microbiol. Biotechnol., 62, 76-82.
[Wille 2003] Wille, G.; Ritter, M.; Friedemann, R.; Mantele, W.; Hubner, G. Redox-triggered FTIR difference spectra of FAD in aqueous solution and bound to flavoproteins (2003), Biochemistry, 42, 14814-14821.
[Chang 2004] Chang, T.F.; Ruan, K.C. Exploration of pressure-induced dissociation of pyruvate oxidase (2004), Cell. Mol. Biol., 50, 323-328.
[Lorquet 2004] Lorquet, F.; Goffin, P.; Muscariello, L.; Baudry, J.B.; Ladero, V.; Sacco, M.; Kleerebezem, M.; Hols, P. Characterization and functional analysis of the poxB gene, which encodes pyruvate oxidase in Lactobacillus plantarum (2004), J. Bacteriol., 186, 3749-3759.
[Goffin 2006] Goffin, P.; Muscariello, L.; Lorquet, F.; Stukkens, A.; Prozzi, D.; Sacco, M.; Kleerebezem, M.; Hols, P. Involvement of pyruvate oxidase activity and acetate production in the survival of Lactobacillus plantarum during the stationary phase of aerobic growth (2006), Appl. Environ. Microbiol., 72, 7933-7940.
[Kwan 2005] Kwan, R.C.; Leung, H.F.; Hon, P.Y.; Barford, J.P.; Renneberg, R. A screen-printed biosensor using pyruvate oxidase for rapid determination of phosphate in synthetic wastewater (2005), Appl. Microbiol. Biotechnol., 66, 377-383.
[Tittmann 2005] Tittmann, K.; Wille, G.; Golbik, R.; Weidner, A.; Ghisla, S.; Huebner, G. Radical phosphate transfer mechanism for the thiamin diphosphate- and FAD-dependent pyruvate oxidase from Lactobacillus plantarum. Kinetic coupling of intercofactor electron transfer with phosphate transfer to acetyl-thiamin diphosphate via a transient FA (2005), Biochemistry, 44, 13291-13303.
[Wille 2005] Wille, G.; Ritter, M.; Weiss, M.S.; Koenig, S.; Maentele, W.; Huebner, G. The role of Val-265 for flavin adenine dinucleotide (FAD) binding in pyruvate oxidase: FTIR, kinetic, and crystallographic studies on the enzyme variant V265A (2005), Biochemistry, 44, 5086-5094.
[Dittrich 2005] Dittrich, C.R.; Bennett, G.N.; San, K.Y. Characterization of the acetate-producing pathways in Escherichia coli (2005), Biotechnol. Prog., 21, 1062-1067.
[Schreiner 2005] Schreiner, M.E.; Eikmanns, B.J. Pyruvate:quinone oxidoreductase from Corynebacterium glutamicum: purification and biochemical characterization (2005), J. Bacteriol., 187, 862-871.
[Patton 2005] Patton, T.G.; Rice, K.C.; Foster, M.K.; Bayles, K.W. The Staphylococcus aureus cidC gene encodes a pyruvate oxidase that affects acetate metabolism and cell death in stationary phase (2005), Mol. Microbiol., 56, 1664-1674.
[Juan 2007] Juan, E.C.; Hoque, M.M.; Hossain, M.T.; Yamamoto, T.; Imamura, S.; Suzuki, K.; Sekiguchi, T.; Takenaka, A. The structures of pyruvate oxidase from Aerococcus viridans with cofactors and with a reaction intermediate reveal the flexibility of the active-site tunnel for catalysis (2007), Acta Crystallogr. Sect. F, 63, 900-907.
[Weidner 2008] Weidner, A.; Neumann, P.; Wille, G.; Stubbs, M.T.; Tittmann, K. Crystallization and preliminary X-ray diffraction analysis of full-length and proteolytically activated pyruvate oxidase from Escherichia coli (2008), Acta Crystallogr. Sect. F, 64, 179-181.
[Akyilmaz 2008] Akyilmaz, E.; Yorganci, E. A novel biosensor based on activation effect of thiamine on the activity of pyruvate oxidase (2008), Biosens. Bioelectron., 23, 1874-1877.
[Taniai 2008] Taniai, H.; Iida, K.; Seki, M.; Saito, M.; Shiota, S.; Nakayama, H.; Yoshida, S. Concerted action of lactate oxidase and pyruvate oxidase in aerobic growth of Streptococcus pneumoniae: role of lactate as an energy source (2008), J. Bacteriol., 190, 3572-3579.
[Zhao 2008] Zhao, J.; Wang, Y.; Chu, J.; Zhang, S.; Zhuang, Y.; Yuan, Z. Statistical optimization of medium for the production of pyruvate oxidase by the recombinant Escherichia coli (2008), J. Ind. Microbiol. Biotechnol., 35, 257-262.
[Li 2007] Li, M.; Yao, S.; Shimizu, K. Effect of poxB gene knockout on metabolism in Escherichia coli based on growth characteristics and enzyme activities (2007), World J. Microbiol. Biotechnol., 23, 573-580.
[Gilbert 2009] Gilbert, L.; Jenkins, A.T.; Browning, S.; Hart, J.P. Development of an amperometric assay for phosphate ions in urine based on a chemically modified screen-printed carbon electrode (2009), Anal. Biochem., 393, 242-247.
[Benisty 2010] Benisty, R.; Cohen, A.Y.; Feldman, A.; Cohen, Z.; Porat, N. Endogenous H2O2 produced by Streptococcus pneumoniae controls FabF activity (2010), Biochim. Biophys. Acta, 1801, 1098-1104.
[Tittmann 2009] Tittmann, K. Reaction mechanisms of thiamin diphosphate enzymes: redox reactions (2009), FEBS J., 276, 2454-2468.
[Chen 2011] Chen, L.; Ge, X.; Dou, Y.; Wang, X.; Patel, J.R.; Xu, P. Identification of hydrogen peroxide production related genes in Streptococcus sanguinis and their functional relationship with pyruvate oxidase (2011), Microbiology, 157, 13-20.
[Zhu 2010] Zhu, A.; Romero, R.; Petty, H. A sensitive fluorimetric assay for pyruvate (2010), Anal. Biochem., 396, 146-151.
[Liu 2012] Liu, L.; Tong, H.; Dong, X. Function of the pyruvate oxidase-lactate oxidase cascade in interspecies competition between Streptococcus oligofermentans and Streptococcus mutans (2012), Appl. Environ. Microbiol., 78, 2120-2127.
[Schroeder-Tittmann 2013] Schroeder-Tittmann, K.; Meyer, D.; Arens, J.; Wechsler, C.; Tietzel, M.; Golbik, R.; Tittmann, K. Alternating sites reactivity is a common feature of thiamin diphosphate-dependent enzymes as evidenced by isothermal titration calorimetry studies of substrate binding (2013), Biochemistry, 52, 2505-2507.
[Xu 2011] Xu, F.; Ma, W.; Zhu, X. Introducing pyruvate oxidase into the chloroplast of Chlamydomonas reinhardtii increases oxygen consumption and promotes hydrogen production (2011), Int. J. Hydrogen Energy, 36, 10648-10654.
[Meyer 2012] Meyer, D.; Neumann, P.; Koers, E.; Sjuts, H.; Luedtke, S.; Sheldrick, G.M.; Ficner, R.; Tittmann, K. Unexpected tautomeric equilibria of the carbanion-enamine intermediate in pyruvate oxidase highlight unrecognized chemical versatility of thiamin (2012), Proc. Natl. Acad. Sci. USA, 109, 10867-10872.
[Bryant 2016] Bryant, J.C.; Dabbs, R.C.; Oswalt, K.L.; Brown, L.R.; Rosch, J.W.; Seo, K.S.; Donaldson, J.R.; McDaniel, L.S.; Thornton, J.A. Pyruvate oxidase of Streptococcus pneumoniae contributes to pneumolysin release (2016), BMC Microbiol., 16, 271.
[Chan 2017] Chan, D.; Barsan, M.; Korpan, Y.; Brett, C. L-lactate selective impedimetric bienzymatic biosensor based on lactate dehydrogenase and pyruvate oxidase (2017), Electrochim. Acta, 231, 209-215.
[Li 2016] Li, T.; Zhai, S.; Xu, M.; Shang, M.; Gao, Y.; Liu, G.; Wang, Q.; Zheng, L. SpxB-mediated H2O2 induces programmed cell death in Streptococcus sanguinis (2016), J. Basic Microbiol., 56, 741-752.
[Sumioka 2017] Sumioka, R.; Nakata, M.; Okahashi, N.; Li, Y.; Wada, S.; Yamaguchi, M.; Sumitomo, T.; Hayashi, M.; Kawabata, S. Streptococcus sanguinis induces neutrophil cell death by production of hydrogen peroxide (2017), PLoS ONE, 12, e0172223.
[Zhu 2014] Zhu, L.; Xu, Y.; Ferretti, J.J.; Kreth, J. Probing oral microbial functionality - expression of spxB in plaque samples (2014), PLoS ONE, 9, e86685.
[Echlin 2016] Echlin, H.; Frank, M.W.; Iverson, A.; Chang, T.C.; Johnson, M.D.; Rock, C.O.; Rosch, J.W. Pyruvate oxidase as a critical link between metabolism and capsule biosynthesis in Streptococcus pneumoniae (2016), PLoS Pathog., 12, e1005951.
[Cornacchione 2019] Cornacchione, L.P.; Klein, B.A.; Duncan, M.J.; Hu, L.T. Interspecies inhibition of Porphyromonas gingivalis by yogurt-derived Lactobacillus delbrueckii requires active pyruvate oxidase (2019), Appl. Environ. Microbiol., 85, e01271 .
[Cornacchione 2020] Cornacchione, L.P.; Hu, L.T. Hydrogen peroxide-producing pyruvate oxidase from Lactobacillus delbrueckii is catalytically activated by phosphotidylethanolamine (2020), BMC Microbiol., 20, 128 .
[Malik 2019] Malik, M.; Chaudhary, R.; Pundir, C.S. An improved enzyme nanoparticles based amperometric pyruvate biosensor for detection of pyruvate in serum (2019), Enzyme Microb. Technol., 123, 30-38 .
[Zhang 2019] Zhang, J.; Lu, J.; Su, E. Soluble recombinant pyruvate oxidase production in Escherichia coli can be enhanced and inclusion bodies minimized by avoiding pH stress (2019), J. Chem. Technol. Biotechnol., 94, 2661-2670 .
[Lu 2018] Lu, J.; Zhao, Y.; Zhang, J. High-level expression of Aerococcus viridans pyruvate oxidase in Escherichia coli by optimization of vectors and induction conditions (2018), Lett. Appl. Microbiol., 67, 262-269 .
[Liang 2018] Liang, J.; Zhao, J.; Wang, Z.; Wang, Y. Temperature gradient-based high-cell density fed-batch fermentation for the production of pyruvate oxidase by recombinant E. coli (2018), Prep. Biochem. Biotechnol., 48, 188-193 .
[Malik 2020] Malik, M.; Chaudhary, R.; Pundir, C. An amperometric pyruvate biosensor based on pyruvate oxidase nanoparticles immobilized onto pencil graphite electrode (2020), Process Biochem., 93, 12-20 .
[Lu 2019] Lu, J.; Zhang, J. Extracellular expression of Aerococcus viridans pyruvate oxidase in recombinant Escherichia coli through SecB co-expression (2019), RSC Adv., 9, 26291-26301 .